Organism: Homo sapiens
Source: UniProt family, subfamily

Members (3):
MCOLN1, MCOLN2, MCOLN3

Category: Polycystin